Organism: Pseudomonas aeruginosa PAO1
Location: Cytoplasmic Membrane
General function: amino acid transport

Protein: hypothetical protein (PA1620)